MNXR203541: reaction in the MetaNetX namespace

Reaction: itaconate (MNXM1747) [side 1] + 3 Na(+) (MNXM27) [side 1] = itaconate (MNXM1747) [side 2] + 3 Na(+) (MNXM27) [side 2]
Mass and charge balanced. Transport between compartments.
Compounds:
- itaconate (MNXM1747; chebi:17240), C5H4O4, charge -2, SMILES C=C(CC(=O)[O-])C(=O)[O-]
- Na(+) (MNXM27; chebi:29101), Na, charge 1, SMILES [Na+]

The same reaction in each source database:
- Rhea 82295: itaconate(out) + 3 Na(+)(out) = itaconate(in) + 3 Na(+)(in)
